Brassinolide (cpd05719) in ModelSEED biochemistry

formula C28H48O6, charge 0, mass 480.0; SMILES CC(C)[C@H](C)[C@@H](O)[C@H](O)[C@@H](C)[C@H]1CC[C@H]2[C@@H]3COC(=O)[C@H]4C[C@H](O)[C@H](O)C[C@]4(C)[C@H]3CC[C@]12C; InChIKey IXVMHGVQKLDRKH-KNBKMWSGSA-N

Synonyms: (22R,23R)-2alpha,3alpha,22,23-tetrahydroxy-6,7-seco-5alpha-campestano-6,7-lactone; (22R,23R)-2alpha,3alpha,22,23-tetrahydroxy-7a-homo-7-oxa-5alpha-campestan-6-one

KEGG C08814; MetaCyc CPD-697; ChEBI 28277

Formed in:
- Castasterone => Brassinolide (rxn07303, EC 1.14.-.-)
- NADPH + O2 + H+ + Castasterone => H2O + NADP + Brassinolide (rxn24258, EC 1.14.13.-)
- NADPH + O2 + Castasterone => NADP + Brassinolide (rxn30886)
- 3 O2 + 3 Reduced flavoprotein + 6-Deoxocastasterone <=> 4 H2O + Brassinolide + 3 Oxidized flavoprotein (rxn40424)
- O2 + Castasterone + Reduced flavin <=> H2O + H+ + Brassinolide + Flavin (rxn47541)
- O2 + Castasterone + reduced [NADPH--hemoprotein reductase] <=> H2O + H+ + Brassinolide + oxidized [NADPH--hemoprotein reductase] (rxn56814)
Consumed in:
- Brassinolide => 26-Hydroxybrassinolide (rxn16606, EC 1.14.-.-)
- 3-phosphoadenylylsulfate + Brassinolide <=> Adenosine 3-5-bisphosphate + Brassinolide-Sulfates (rxn21173)
- O2 + Brassinolide + Donor-H2 <=> H2O + 26-Hydroxybrassinolide + Acceptor (rxn21922)
- Brassinolide + UDP-GLUCOSE <=> UDP + H+ + brassinolide-23-O-glucoside (rxn27090, EC 2.4.1.-)
- UDP-glucose + Brassinolide <=> UDP + H+ + brassinolide-23-O-glucoside (rxn37544, EC 2.4.1.-)
- 3-phosphoadenylylsulfate + Brassinolide <=> Adenosine 3-5-bisphosphate + H+ + brassinolide 22-O-sulfate (rxn45601)